Organism: Homo sapiens
Source: HPA subcellular, main location

Members (4):
- CFAP70, EXOC6, HDAC6, SRGAP2B

Category: Basal body;Centrosome;Cytosol